Organism: Homo sapiens

Regulation collected from pathway and interaction resources:
- hsa-let-7a targets the mRNA of [this gene product] [miRTarBase; PMID 20351193]
- hsa-miR-125b targets the mRNA of [this gene product] [miRTarBase; PMID 20351193]
- hsa-miR-1908-5p targets the mRNA of [this gene product] [miRTarBase; PMID 28039456]
- hsa-miR-29b targets the mRNA of [this gene product] [miRTarBase; PMID 19956414]

Intercellular roles and location: intracellular
NetPath pathways: Tumor necrosis factor (TNF) alpha

Target: NKIRAS2
Identifier: Q9NYR9
Protein name: NF-kappa-B inhibitor-interacting Ras-like protein 2